MACO1 (Homo sapiens): relations recorded in Comparative Toxicogenomics Database

MACO1 is affected by (-)-demecolcine [PMID 23649840]; 2-methylcholine [PMID 21179406]; FR900359 [PMID 37730182]; Glyphosate [PMID 31874349]; Lactic Acid [PMID 30851411]; aflatoxin B1 [PMID 27153756]; atrazine [PMID 22378314]; benzo[a]pyrene [PMID 27901495]; bisphenol A [PMID 31601247]; caffeine [PMID 35688186]; calcitriol [PMID 16002434]; copper(II) sulfate [PMID 19549813]; cyclosporin A [PMID 20106945, 27989131]; ethyl methanesulfonate [PMID 23649840]; formaldehyde [PMID 23649840]; fulvestrant [PMID 31601247]; methyl methanesulfonate [PMID 23649840]; methylmercury chloride [PMID 28001369]; naphthoquinone [PMID 23811387]; sodium arsenite [PMID 28595984, 34032870, 37682722]; sunitinib [PMID 31533062]; thapsigargin [PMID 29453283]; tunicamycin [PMID 29453283]; urethane [PMID 28818685]; valproic acid [PMID 25979313, 29154799].